L-tryptophan biosynthesis in Verminephrobacter eiseniae (strain EF01-2)

Class: Amino-acid biosynthesis

Sub-pathway: L-tryptophan from chorismate
Step 2 of 5: Anthranilate phosphoribosyltransferase, gene trpD (Veis_1210), UniProt A1WH74, EC 2.4.2.18
  N-(5-phospho-beta-D-ribosyl)anthranilate + diphosphate = 5-phospho-alpha-D-ribose 1-diphosphate + anthranilate [RHEA:11768]
  Cofactors: Mg(2+)
  Evidence for the pathway: by sequence model
Step 4 of 5: Indole-3-glycerol phosphate synthase, gene trpC (Veis_1209), UniProt A1WH73, EC 4.1.1.48
  1-(2-carboxyphenylamino)-1-deoxy-D-ribulose 5-phosphate + H(+) = (1S,2R)-1-C-(indol-3-yl)glycerol 3-phosphate + CO2 + H2O [RHEA:23476]
  Evidence for the pathway: by sequence model
Step 5 of 5: Tryptophan synthase alpha chain, gene trpA (Veis_4867), UniProt A1WSF0, EC 4.2.1.20
  (1S,2R)-1-C-(indol-3-yl)glycerol 3-phosphate + L-serine = D-glyceraldehyde 3-phosphate + L-tryptophan + H2O [RHEA:10532]
  Evidence for the pathway: by sequence model
Step 5 of 5: Tryptophan synthase beta chain, gene trpB (Veis_4868), UniProt A1WSF1, EC 4.2.1.20
  (1S,2R)-1-C-(indol-3-yl)glycerol 3-phosphate + L-serine = D-glyceraldehyde 3-phosphate + L-tryptophan + H2O [RHEA:10532]
  Cofactors: pyridoxal 5'-phosphate
  Function: The beta subunit is responsible for the synthesis of L-tryptophan from indole and L-serine.
  Evidence for the pathway: by sequence model
